a neolactoside nLc4Cer (cpd41650) in ModelSEED biochemistry

formula C30H50N2O23R2, charge 0; SMILES *C(=O)N[C@@H](CO[C@@H]1O[C@H](CO)[C@@H](O[C@@H]2O[C@H](CO)[C@H](O)[C@H](O[C@@H]3O[C@H](CO)[C@@H](O[C@@H]4O[C@H](CO)[C@H](O)[C@H](O)[C@H]4O)[C@H](O)[C@H]3NC(C)=O)[C@H]2O)[C@H](O)[C@H]1O)[C@@H](*)O

ChEBI 90376

Formed in:
- UDP-D-galactopyranose + beta-D-GlcNAc-(1->3)-beta-D-Gal-(1->4)-beta-D-Glc-(1<->1)-ceramide <=> UDP + H+ + a neolactoside nLc4Cer (rxn54980)
Consumed in:
- GDP-beta-L-fucose + a neolactoside nLc4Cer <=> GDP + H+ + III3Fuc-nLc4Cer (rxn52610)
- GDP-beta-L-fucose + a neolactoside nLc4Cer <=> GDP + H+ + IV2Fuc-nLc4Cer (rxn52691)
- UDP-N-acetylglucosamine + a neolactoside nLc4Cer <=> UDP + H+ + a neolactoside IV(3)-beta-GlcNAc-nLc4Cer (rxn54474)
- CMP-N-acetylneuraminate + a neolactoside nLc4Cer <=> CMP + H+ + a neolactoside IV(3)-alpha-NeuAc-nLc4Cer (rxn55861)